APPL2: innate immunity interactions
Curated in InnateDB. Organism: Homo sapiens.

- APPL2 physically interacts with APPL1 (physical interaction). anti tag coimmunoprecipitation, kidney cell line, PMID 17030088; two hybrid, PMID 16189514
- FSHR physically interacts with APPL2 (physical interaction). anti tag coimmunoprecipitation, kidney cell line, PMID 17030088